Cefoperazone sodium and sulbactam sodium (JP18)
KEGG drug D08772
Also called: Sulperazon (TN)

Properties:
Component: Sulbactam sodium, Cefoperazone sodium

Efficacy:
Antibacterial

Interactions:
Drug interaction

Classification:
Anatomical Therapeutic Chemical (ATC) classification > J ANTIINFECTIVES FOR SYSTEMIC USE > J01 ANTIBACTERIALS FOR SYSTEMIC USE > J01D OTHER BETA-LACTAM ANTIBACTERIALS > J01DD Third-generation cephalosporins > J01DD62 Cefoperazone and beta-lactamase inhibitor
Therapeutic category of drugs in Japan > 6  Agents against pathologic organisms and parasites > 61  Antibiotics > 613  Acting mainly on gram-positive and gram-negative bacteria > 6139  Others
Antimicrobials > Antibacterials > Cell wall biosynthesis inhibitor, beta-lactam > Third-generation cephalosporin
Antimicrobials abbreviations > Antibacterials > Cell wall biosynthesis inhibitor, beta-lactam > Third-generation cephalosporin
Drugs listed in the Japanese Pharmacopoeia > Chemicals

Comment:
Therapeutic category: 6139
ATC code: J01DD62
Product: D08772<JP>

Cross-references:
PubChem: 96025455
